EC 2.4.3.7: alpha-N-acetylneuraminyl-2,3-beta-galactosyl-1,3-N-acetylgalactosaminide 6-alpha-sialyltransferase

Reaction catalysed:
- an alpha-Neu5Ac-(2->3)-beta-D-Gal-(1->3)-D-GlcNAc derivative + CMP-N-acetyl-beta-neuraminate = an alpha-Neu5Ac-(2->3)-beta-D-Gal-(1->3)-[alpha-Neu5Ac-(2->6)]-D-GlcNAc derivative + CMP + H(+)
Other names: alpha-N-acetylneuraminyl-2,3-beta-galactosyl-1,3-N-acetyl-galactosaminide alpha-2,6-sialyltransferase; cytidine monophosphoacetylneuraminate-(alpha-N-acetylneuraminyl-2,3-beta-galactosyl-1,3)-N-acetylgalactosaminide-alpha-2,6-sialyltransferase; NeuAc-alpha-2,3-Gal-beta-1,3-GalNAc-alpha-2,6-sialyltransferase; sialyltransferase; ST6GALNAC
Comments:
- Attaches N-acetylneuraminic acid in alpha-2,6-linkage to N-acetylgalactosamine only when present in the structure of alpha-N-acetylneuraminyl-(2->3)-beta-galactosyl-(1->3)-N-acetylgalactosaminyl-R, where R may be protein or p-nitrophenol.
- Not identical with EC 2.4.3.3.
- Formerly EC 2.4.99.7.
Class: Transferases (EC 2.-.-.-) > Glycosyltransferases (EC 2.4.-.-) > Sialyltransferases (EC 2.4.3.-)
Rhea reactions: an alpha-Neu5Ac-(2->3)-beta-D-Gal-(1->3)-D-GlcNAc derivative + CMP-N-acetyl-beta-neuraminate = an alpha-Neu5Ac-(2->3)-beta-D-Gal-(1->3)-[alpha-Neu5Ac-(2->6)]-D-GlcNAc derivative + CMP + H(+) (RHEA:53896)
Pathways recorded on its proteins:
- Protein modification; protein glycosylation (5)
- Glycolipid biosynthesis (5)

Swiss-Prot proteins (5 in 3 organisms):
- Homo sapiens (Human): ST6GALNAC3 (Q8NDV1), ST6GALNAC4 (Q9H4F1)
- Mus musculus (Mouse): St6galnac3 (Q9WUV2), St6galnac4 (Q9R2B6)
- Rattus norvegicus (Rat): St6galnac3 (Q64686)
